Text mining of the figure suggests these Homo sapiens genes: IDE, FER, LAT

Caption: Expression data analysis and visualization on the PANTHER website. (A) Mann–Whitney U-test results, and (B) CellDesigner () diagram of the T-cell activation signaling pathway from the PANTHER Pathway database (accession P00053, author Adam Douglass). This applet colors proteins according to a ‘heat map’ calculated from user-input values. Protein components are mapped to PANTHER HMMs. Active forms (dashed-line boxes) and phosphorylated forms (small circles around the letter ‘P’) of proteins are clearly indicated in the diagram. A total of 107 pathways (mostly signaling pathways) are currently available.
Paper: Applications for protein sequence–function evolution data: mRNA/protein expression analysis and coding SNP scoring tools. Paul D. Thomas, et al. Nucleic Acids Res. 2006 Jul 1;34(Web Server issue):W645-W650. PMC1538848, Figure 3
Pathway figure: Expression data analysis and visualization on the PANTHER website
